Complex: NCKAP1-WASF3 complex
Species: Homo sapiens
Database: CORUM
Functions: actin cytoskeleton organization
Disease: Destabilization of the complex lowers the invasive capacity of breast, prostate, and colon cancer cells.
Cell line: MDA-MB-231 and Hs578T cells
Purification: coimmunoprecipitation; pull down
Reference: PMID 27432794

Subunits (2):
- WASF3 (WASP family member 3): Actin-binding protein WASF3
- NCKAP1 (NCK associated protein 1): Nck-associated protein 1
